anatabine
Mus musculus, Comparative Toxicogenomics Database, MeSH C012737

Effects on cell and tissue processes:
- anatabine results in increased negative regulation of mitochondrial membrane potential, in Brain, Mitochondria (PMID 34089800)
- anatabine results in increased negative regulation of oxidative phosphorylation, in Brain, Mitochondria (PMID 34089800)
- anatabine affects the reaction [Calcium results in increased positive regulation of mitochondrial membrane permeability], in Mitochondria, Liver (PMID 34089800)
- anatabine inhibits the reaction [Calcium results in increased positive regulation of mitochondrial membrane permeability], in Brain, Mitochondria (PMID 34089800)
